alpha-N-acetylneuraminyl-(2->3)-beta-D-galactosyl-(1->3)-N-acetyl-D-galactosaminyl-R (cpd22263) in ModelSEED biochemistry

formula C25H40N2O19R, charge -1; SMILES *O[C@H]1O[C@H](CO)[C@H](O)[C@H](O[C@@H]2O[C@H](CO)[C@H](O)[C@H](O[C@]3(C(=O)[O-])C[C@H](O)[C@@H](NC(C)=O)[C@H]([C@H](O)[C@H](O)CO)O3)[C@H]2O)[C@H]1NC(C)=O

Synonyms: ALPHA-N-ACETYLNEURAMINYL-ETCETERA; an N-acetyl-alpha-neuraminyl-(2->3)-beta-D-galactosyl-(1->3)-N-acetyl-alpha-D-galactosaminyl derivative; an N-acetyl-alpha-neuraminyl-(2->3)-beta-D-galactosyl-(1->3)-N-acetyl-alpha-D-galactosaminyl-R

MetaCyc ALPHA-N-ACETYLNEURAMINYL-ETCETERA; ChEBI 139596

Formed in:
- CMP-N-acetylneuraminate + beta-D-Galactosyl-1,3-N-acetyl-D-galactosaminyl-R <=> CMP + H+ + alpha-N-acetylneuraminyl-(2->3)-beta-D-galactosyl-(1->3)-N-acetyl-D-galactosaminyl-R (rxn44774, EC 2.4.99.4)
Consumed in:
- CMP-N-acetylneuraminate + alpha-N-acetylneuraminyl-(2->3)-beta-D-galactosyl-(1->3)-N-acetyl-D-galactosaminyl-R <=> CMP + H+ + alpha-N-acetylneuraminyl-(2->3)-beta-D-galactose-(1->3)-(alpha-N-acetylneuraminyl-(2->6))-N-acetyl-D-galactosaminyl-R (rxn17636, EC 2.4.99.7)